Interplay of Nrf2/HO-1 axis and NFKB in inflammation
An Overview of Nrf2 Signaling Pathway and Its Role in Inflammation. Sarmistha Saha, et al. Molecules. 2020 Nov;25(22):5474. PMC7700122, F3

Interplay of Nrf2/HO-1 axis and NF-κB in inflammation. Upon TLR signaling, NF-κB is liberated from IκB, by phosphorylation by the IKK complex. NF-κB then translocates into the nucleus and induces the expression of proinflammatory cytokines, CAMs and other molecules. Nrf2 induces increase in the cellular HO-1 expression and inhibits oxidative stress-mediated NF-κB activation and blocks the degradation of IκB-α. In addition, Nrf2 negatively regulates the IκB-α proteasomal degradation and nuclear translocation of NF-κB.

Candidate Homo sapiens genes, from OCR of the figure and alias matching: TLR1, TLR3, TLR4, TLR5, TLR6, TLR8, TLR9, TLR2, TLR7, TLR10, NFKB1, NFKB2, REL, RELA, RELB, HMOX1
